Organism: Homo sapiens

Regulation collected from pathway and interaction resources:
1. PPARA (Peroxisome proliferator-activated receptor alpha) activates [this gene product] [SPIKE; PMID 20813756]

Intercellular roles and location: intracellular, transmembrane

Target: ELOVL7
Identifier: A1L3X0
Protein name: Very long chain fatty acid elongase 7